Relations of Homo sapiens CSDC2 in Comparative Toxicogenomics Database, through Pathway Commons
Pathway Commons computed the links between genes from records about chemicals. Many just mean that two genes share a chemical or a treatment in the cited papers.

CSDC2 has its expression controlled by ESR2 [PMID 19059307].
CSDC2 is affected by N(alpha)-methyl-L-tryptophan [PMID 31054353]; Resveratrol [PMID 23557933]; S-(1,2-dichlorovinyl)-L-cysteine [PMID 33725128]; acrylamide [PMID 32763439]; aflatoxin B1 [PMID 27153756, 30157460]; beauvericin [PMID 32407736]; benzo[a]pyrene [PMID 27901495]; cisplatin [PMID 27392435]; coumarin [PMID 35688186]; enniatin [PMID 32407736]; mono(2-ethylhexyl) phthalate [PMID 36695872]; raloxifene hydrochloride [PMID 19059307]; sulforaphane [PMID 31838189]; sunitinib [PMID 31533062]; tamoxifen [PMID 19059307]; triclosan [PMID 30510588].